Pathway: lipoprotein biosynthesis (N-acyl transfer)
Organism: Salmonella typhi

Class: Protein modification

Member: Apolipoprotein N-acyltransferase, gene lnt (STY0711), UniProt Q8Z8G7, EC 2.3.1.269
  N-terminal S-1,2-diacyl-sn-glyceryl-L-cysteinyl-[lipoprotein] + a glycerophospholipid = N-acyl-S-1,2-diacyl-sn-glyceryl-L-cysteinyl-[lipoprotein] + a 2-acyl-sn-glycero-3-phospholipid + H(+) [RHEA:48228]
  Location: Cell inner membrane; Multi-pass membrane protein
  Evidence for the pathway: by sequence model
